A KEGG ortholog group

## Functional classification
  KEGG Orthology (KO) > Brite Hierarchies > Protein families: genetic information processing > Chromosome and associated proteins
  Chromosome and associated proteins > Eukaryotic type > Histone modification proteins > Polycomb repressive complex (PRC) and associated proteins > Other PRC associated proteins

This ortholog is SAP30-binding protein.
KEGG ortholog K26267
Symbol: SAP30BP

## Genes in model organisms
  Homo sapiens (human): SAP30BP
  Mus musculus (house mouse): Sap30bp
  Drosophila melanogaster (fruit fly): CG2063
  Caenorhabditis elegans (nematode): eelo-1
  Arabidopsis thaliana (thale cress): AT1G29220
  Rattus norvegicus (rat): Sap30bp
  Danio rerio (zebrafish): sap30bp
  Oryza sativa japonica (Japanese rice): 9270029

## References
  Li JF et al. HTRP--an immediate-early gene product induced by HSV1 infection in human embryo fibroblasts, is involved in cellular co-repressors. J Biochem 136:169-76 (2004) PMID:15496587
